One subsystem of Gautam2020-Metabolic network of Thermotoga sp. Strain RQ7 (BioModels BIOMD0000001092), a genome-scale metabolic model of Thermotoga sp. RQ7: 44 reactions and 24 genes.
The model assigns no subsystems; reactions are grouped by the KEGG pathway of their KEGG reaction, so a group may be only a fragment of its pathway.

1. ATP maintenance, EC 3.6.1.15, 3.6.1.3, 3.6.1.5, 3.6.1.8, 3.6.3.1, 3.6.3.10, 3.6.3.11, 3.6.3.12, 3.6.3.14, 3.6.3.15, 3.6.3.16, 3.6.3.17, 3.6.3.18, 3.6.3.19, 3.6.3.2, 3.6.3.20, 3.6.3.21, 3.6.3.22, 3.6.3.23, 3.6.3.24, 3.6.3.25, 3.6.3.26, 3.6.3.27, 3.6.3.28, 3.6.3.29, 3.6.3.3, 3.6.3.30, 3.6.3.31, 3.6.3.32, 3.6.3.33, 3.6.3.34, 3.6.3.35, 3.6.3.36, 3.6.3.37, 3.6.3.38, 3.6.3.39, 3.6.3.4, 3.6.3.40, 3.6.3.41, 3.6.3.42, 3.6.3.43, 3.6.3.44, 3.6.3.46, 3.6.3.47, 3.6.3.48, 3.6.3.49, 3.6.3.5, 3.6.3.50, 3.6.3.51, 3.6.3.52, 3.6.3.53, 3.6.3.54, 3.6.3.6, 3.6.3.7, 3.6.3.8, 3.6.3.9, 3.6.4.1, 3.6.4.10, 3.6.4.11, 3.6.4.12, 3.6.4.13, 3.6.4.2, 3.6.4.3, 3.6.4.4, 3.6.4.5, 3.6.4.6, 3.6.4.7, 3.6.4.8, 3.6.4.9
   ATP + H2O => ADP + Phosphate + H  (cytosol)

2. Nucleoside-diphosphate kinase (ATP:GDP), EC 2.7.4.6
   ATP + GDP <=> ADP + GTP  (cytosol)
   Genes: TRQ7_RS06415

3. ATP pyruvate 2 O phosphotransferase c, EC 2.7.1.40
   H + ADP + Phosphoenolpyruvate => ATP + Pyruvate  (cytosol)
   Genes: TRQ7_RS03795

4. Adenylate kinase, EC 2.7.4.3
   AMP + ATP <=> 2 ADP  (cytosol)
   Genes: TRQ7_RS06415

5. Nucleoside triphosphate pyrophosphorylase (gtp), EC 3.6.1.8, 3.6.1.-, 3.6.1.9
   GTP + H2O => GMP + H + Diphosphate  (cytosol)
   Genes: TRQ7_RS00070

6. Guanylate kinase (GMP:ATP), EC 2.7.4.8
   ATP + GMP <=> ADP + GDP  (cytosol)
   Genes: TRQ7_RS05725

7. 5'-nucleotidase (GMP), EC 3.1.3.5
   GMP + H2O => Guanosine + Phosphate  (cytosol)
   Genes: TRQ7_RS05405 or TRQ7_RS04975

8. Purine-nucleoside phosphorylase (Guanosine), EC 2.4.2.15, 2.4.2.1
   Guanosine + Phosphate <=> Guanine + alpha-D-Ribose 1-phosphate  (cytosol)
   Genes: TRQ7_RS05645 or TRQ7_RS06010

9. Guanine phosphoribosyltransferase, EC 2.4.2.8, 2.4.2.7, 2.4.2.22
   Guanine + 5-Phospho-alpha-D-ribose 1-diphosphate => GMP + Diphosphate  (cytosol)
   Genes: TRQ7_RS07410

10. Purine-nucleoside phosphorylase (Deoxyguanosine), EC 2.4.2.1, 2.4.2.4
   Deoxyguanosine + Phosphate <=> 2-Deoxy-D-ribose 1-phosphate + Guanine  (cytosol)
   Genes: TRQ7_RS05645 or TRQ7_RS06010

11. Purine-nucleoside phosphorylase (Deoxyadenosine), EC 2.4.2.1
   Deoxyadenosine + Phosphate <=> 2-Deoxy-D-ribose 1-phosphate + Adenine  (cytosol)
   Genes: TRQ7_RS05645 or TRQ7_RS06010

12. Adenine phosphoribosyltransferase, EC 2.4.2.8, 2.4.2.7
   Adenine + 5-Phospho-alpha-D-ribose 1-diphosphate => AMP + Diphosphate  (cytosol)
   Genes: TRQ7_RS07410

13. Purine-nucleoside phosphorylase (Adenosine), EC 2.4.2.1
   Adenosine + Phosphate <=> Adenine + alpha-D-Ribose 1-phosphate  (cytosol)
   Genes: TRQ7_RS05645 or TRQ7_RS06010

14. Purine-nucleoside phosphorylase (Inosine), EC 2.4.2.15, 2.4.2.1
   Inosine + Phosphate <=> Hypoxanthine + alpha-D-Ribose 1-phosphate  (cytosol)
   Genes: TRQ7_RS05645 or TRQ7_RS06010

15. Hypoxanthine phosphoribosyltransferase (Hypoxanthine), EC 2.4.2.8
   Hypoxanthine + 5-Phospho-alpha-D-ribose 1-diphosphate => IMP + Diphosphate  (cytosol)
   Genes: TRQ7_RS03805

16. IMP dehydrogenase, EC 1.1.1.205
   H2O + IMP + NAD => H + NADH; Nicotinamide adenine dinucleotide - reduced + Xanthosine 5'-phosphate  (cytosol)
   Genes: TRQ7_RS07605

17. GMP synthase, EC 6.3.5.2
   ATP + L-Glutamine + H2O + Xanthosine 5'-phosphate => AMP + L-Glutamate + GMP + 2 H + Diphosphate  (cytosol)
   Genes: TRQ7_RS05105

18. 5'-nucleotidase (XMP), EC 3.1.3.5
   H2O + Xanthosine 5'-phosphate => Phosphate + Xanthosine  (cytosol)
   Genes: TRQ7_RS05405 or TRQ7_RS04975

19. Adenylosuccinate synthase, EC 6.3.4.4
   L-Aspartate + GTP + IMP => N6-(1,2-Dicarboxyethyl)-AMP + GDP + 2 H + Phosphate  (cytosol)
   Genes: TRQ7_RS08685

20. Adenylsuccinate lyase, EC 4.3.2.2
   N6-(1,2-Dicarboxyethyl)-AMP <=> AMP + Fumarate  (cytosol)
   Genes: TRQ7_RS08690

21. Adenylosuccinate lyase, EC 4.3.2.2
   (S)-2-[5-Amino-1-(5-phospho-D-ribosyl)imidazole-4-carboxamido]succinate <=> 5-Amino-1-(5-Phospho-D-ribosyl)imidazole-4-carboxamide + Fumarate  (cytosol)
   Genes: TRQ7_RS08690

22. Phosphoribosylaminoimidazolecarboxamide formyltransferase, EC 2.1.2.3
   10-Formyltetrahydrofolate + 5-Amino-1-(5-Phospho-D-ribosyl)imidazole-4-carboxamide => 5-Formamido-1-(5-phospho-D-ribosyl)imidazole-4-carboxamide + 5,6,7,8-Tetrahydrofolate  (cytosol)
   Genes: TRQ7_RS07975

23. IMP cyclohydrolase, EC 2.1.2.3, 3.5.4.10
   H2O + IMP <=> 5-Formamido-1-(5-phospho-D-ribosyl)imidazole-4-carboxamide  (cytosol)
   Genes: TRQ7_RS07975

24. 5'-nucleotidase (IMP), EC 3.1.3.5, 3.1.3.99
   H2O + IMP => Inosine + Phosphate  (cytosol)
   Genes: TRQ7_RS05405 or TRQ7_RS04975

25. Ribonucleoside triphosphate reductase ATP, EC 1.17.4.2
   ATP + Reduced thioredoxin => dATP + H2O + Oxidized thioredoxin  (cytosol)
   Genes: TRQ7_RS03010

26. Nucleoside-diphosphate kinase (ATP:dADP), EC 2.7.4.6
   ATP + dADP <=> ADP + dATP  (cytosol)
   Genes: TRQ7_RS06415

27. Ribonucleoside-diphosphate reductase (ADP), EC 1.17.4.1
   ADP + Reduced thioredoxin => dADP + H2O + Oxidized thioredoxin  (cytosol)
   Genes: TRQ7_RS04315

28. Ribonucleoside-diphosphate reductase (GDP), EC 1.17.4.1
   GDP + Reduced thioredoxin => dGDP + H2O + Oxidized thioredoxin  (cytosol)
   Genes: TRQ7_RS04315

29. Nucleoside-diphosphate kinase (ATP:dGDP), EC 2.7.4.6
   ATP + dGDP <=> ADP + dGTP  (cytosol)
   Genes: TRQ7_RS06415

30. Nucleoside triphosphate pyrophosphorylase (dgtp), EC 3.6.1.-, 3.6.1.19, 3.6.1.9
   dGTP + H2O => dGMP + H + Diphosphate  (cytosol)
   Genes: TRQ7_RS00070

31. 5'-nucleotidase (dGMP), EC 3.1.3.5, 3.1.3.89
   dGMP + H2O => Deoxyguanosine + Phosphate  (cytosol)
   Genes: TRQ7_RS04975

32. Ribonucleoside triphosphate reductase GTP, EC 1.17.4.2
   GTP + Reduced thioredoxin => dGTP + H2O + Oxidized thioredoxin  (cytosol)
   Genes: TRQ7_RS03010

33. Sulfate adenyltransferase, EC 2.7.7.4
   ATP + H + Sulfate => Adenosine 5'-phosphosulfate + Diphosphate  (cytosol)
   Genes: TRQ7_RS01605

34. Adenylyl-sulfate kinase, EC 2.7.1.25
   Adenosine 5'-phosphosulfate + ATP => ADP + H + 3'-Phosphoadenylyl sulfate  (cytosol)
   Genes: TRQ7_RS01630

35. Glutathione synthetase, EC 6.3.5.2
   ATP + Gamma-L-Glutamyl-L-cysteine + Glycine => ADP + Reduced glutathione + H + Phosphate  (cytosol)

36. Glutamine phosphoribosyldiphosphate amidotransferase, EC 2.4.2.14
   L-Glutamine + H2O + 5-Phospho-alpha-D-ribose 1-diphosphate => L-Glutamate + Diphosphate + 5-Phospho-beta-D-ribosylamine  (cytosol)
   Genes: TRQ7_RS07985

37. Phosphoribosylglycinamide synthase, EC 6.3.4.13
   ATP + Glycine + 5-Phospho-beta-D-ribosylamine => ADP + N1-(5-Phospho-D-ribosyl)glycinamide + H + Phosphate  (cytosol)
   Genes: TRQ7_RS07970

38. Phosphoribosylglycinamide formyltransferase, EC 2.1.2.2
   10-Formyltetrahydrofolate + N1-(5-Phospho-D-ribosyl)glycinamide => N2-Formyl-N1-(5-phospho-D-ribosyl)glycinamide + H + 5,6,7,8-Tetrahydrofolate  (cytosol)
   Genes: TRQ7_RS07980

39. Phosphoribosylaminoimidazolesuccinocarboxamide synthase, EC 6.3.2.6
   5-amino-1-(5-phospho-D-ribosyl)imidazole-4-carboxylate + L-Aspartate + ATP <=> (S)-2-[5-Amino-1-(5-phospho-D-ribosyl)imidazole-4-carboxamido]succinate + ADP + H + Phosphate  (cytosol)
   Genes: TRQ7_RS08005

40. 5'-nucleotidase (AMP), EC 3.1.3.5
   AMP + H2O => Adenosine + Phosphate  (cytosol)
   Genes: TRQ7_RS05405 or TRQ7_RS04975

41. Adenosine deaminase, EC 3.5.4.4
   Adenosine + H + H2O => Inosine + Ammonium  (cytosol)
   Genes: TRQ7_RS09395

42. 5'-nucleotidase (dAMP), EC 3.1.3.5, 3.1.3.89
   dAMP + H2O => Deoxyadenosine + Phosphate  (cytosol)
   Genes: TRQ7_RS04975

43. Nucleoside triphosphate pyrophosphorylase (atp), EC 3.6.1.8, 3.6.1.9
   ATP + H2O => AMP + H + Diphosphate  (cytosol)
   Genes: TRQ7_RS00070

44. Xanthine phosphoribosyltransferase, EC 2.4.2.8, 2.4.2.22
   5-Phospho-alpha-D-ribose 1-diphosphate + Xanthine => Diphosphate + Xanthosine 5'-phosphate  (cytosol)
   Genes: TRQ7_RS03805

Genes: TRQ7_RS06415, TRQ7_RS03795, TRQ7_RS07605, TRQ7_RS05105, TRQ7_RS05725, TRQ7_RS08685, TRQ7_RS08690, TRQ7_RS00070, TRQ7_RS03010, TRQ7_RS04315, TRQ7_RS01605, TRQ7_RS01630, TRQ7_RS07980, TRQ7_RS07985, TRQ7_RS07970, TRQ7_RS07975, TRQ7_RS08005, TRQ7_RS03805, TRQ7_RS05645, TRQ7_RS06010, TRQ7_RS09395, TRQ7_RS05405, TRQ7_RS04975, TRQ7_RS07410

Subsystem: Purine metabolism